alkane 1-monooxygenase
KEGG ortholog K00496
Symbol: alkB1_2, alkM
EC: 1.14.15.3

Reactions catalysed
- Fatty acid + Oxygen + 2 Reduced rubredoxin + 2 H+ <=> omega-Hydroxy fatty acid + 2 Oxidized rubredoxin + H2O (R01347)
- Alkane + 2 Reduced rubredoxin + Oxygen + 2 H+ <=> 2 Oxidized rubredoxin + Primary alcohol + H2O (R02281)
- Cyclohexane + Oxygen + NADH + H+ <=> Cyclohexanol + NAD+ + H2O (R06945)

Pathways
- Fatty acid degradation (map00071)
- Caprolactam degradation (map00930)

Functional classification
- Enzymes > 1. Oxidoreductases > 1.14  Acting on paired donors, with incorporation or reduction of molecular oxygen > 1.14.15  With reduced iron-sulfur protein as one donor, and incorporation of one atom of oxygen into the other donor > 1.14.15.3  alkane 1-monooxygenase

Genes in model organisms
- Mycobacterium tuberculosis H37Rv: alkB
- Pseudomonas aeruginosa PAO1: alkB2, alkB1

Cross-references
- GO: 0018685 0052869

References
- Smits TH et al. Functional characterization of genes involved in alkane oxidation by Pseudomonas aeruginosa. Antonie Van Leeuwenhoek 84:193-200 (2003) doi:10.1023/A:1026000622765
- van Beilen JB et al. Characterization of two alkane hydroxylase genes from the marine hydrocarbonoclastic bacterium Alcanivorax borkumensis. Environ Microbiol 6:264-73 (2004) doi:10.1111/j.1462-2920.2004.00567.x
- Ratajczak A et al. Alkane hydroxylase from Acinetobacter sp. strain ADP1 is encoded by alkM and belongs to a new family of bacterial integral-membrane hydrocarbon hydroxylases. Appl Environ Microbiol 64:1175-9 (1998) PMID:9546151
